Organism: Campylobacter jejuni subsp. jejuni serotype O:2 (strain ATCC 700819 / NCTC 11168)

Member: 2-dehydro-3-deoxyphosphooctonate aldolase, gene kdsA (Cj0384c), UniProt Q9PIB8, EC 2.5.1.55
  D-arabinose 5-phosphate + phosphoenolpyruvate + H2O = 3-deoxy-alpha-D-manno-2-octulosonate-8-phosphate + phosphate [RHEA:14053]
  Location: Cytoplasm
  Evidence for the pathway: by sequence model

Pathway: lipopolysaccharide biosynthesis (bacterial outer membrane biogenesis) in Campylobacter jejuni subsp. jejuni serotype O:2 (strain ATCC 700819 / NCTC 11168).
